RHEA:50788: pentan-2-one + NADP(+) = (E)-pent-3-en-2-one + NADPH + H(+)

Participants:
- pentan-2-one: CHEBI:16472; formula C5H10O, charge 0; SMILES CCCC(C)=O
- NADP(+) [NADP(3−)]: CHEBI:58349; formula C21H25N7O17P3, charge -3; SMILES NC(=O)c1ccc[n+]([C@@H]2O[C@H](COP(=O)([O-])OP(=O)([O-])OC[C@H]3O[C@@H](n4cnc5c(N)ncnc54)[C@H](OP(=O)([O-])[O-])[C@@H]3O)[C@@H](O)[C@H]2O)c1
- (E)-pent-3-en-2-one [(3E)-pent-3-en-2-one]: CHEBI:145276; formula C5H8O, charge 0; SMILES C/C=C/C(C)=O
- NADPH [NADPH(4−)]: CHEBI:57783; formula C21H26N7O17P3, charge -4; SMILES NC(=O)C1=CN([C@@H]2O[C@H](COP(=O)([O-])OP(=O)([O-])OC[C@H]3O[C@@H](n4cnc5c(N)ncnc54)[C@H](OP(=O)([O-])[O-])[C@@H]3O)[C@@H](O)[C@H]2O)C=CC1
- H(+) [hydron]: CHEBI:15378; formula H, charge 1; SMILES [H+]
Reaction SMILES (left to right): CCCC(C)=O.NC(=O)C1=CC=C[N+]([C@@H]2O[C@H](COP(=O)([O-])OP(=O)([O-])OC[C@H]3O[C@@H](N4C=NC5=C4N=CN=C5N)[C@H](OP(=O)([O-])[O-])[C@@H]3O)[C@@H](O)[C@H]2O)=C1>>C/C=C/C(C)=O.NC(=O)C1=CN([C@@H]2O[C@H](COP(=O)([O-])OP(=O)([O-])OC[C@H]3O[C@@H](N4C=NC5=C4N=CN=C5N)[C@H](OP(=O)([O-])[O-])[C@@H]3O)[C@@H](O)[C@H]2O)C=CC1.[H+]
Status: approved, chemically balanced.

Enzymes curated in Swiss-Prot (8 proteins, 8 organisms):
- Cucumis sativus (Cucumber): ChlAOR, NADPH-dependent alkenal/one oxidoreductase, chloroplastic (A0A0A0KTQ0; physiological direction right-to-left; experimental; PMID:21169366)
- Homo sapiens (Human): PTGR1, Prostaglandin reductase 1 (Q14914; physiological direction right-to-left; experimental; PMID:25619643)
- Bos taurus (Bovine): PTGR1, Prostaglandin reductase 1 (Q3SZJ4; physiological direction right-to-left; by similarity)
- Cavia porcellus (Guinea pig): Ptgr1, Prostaglandin reductase 1 (Q9EQZ5; physiological direction right-to-left; by similarity)
- Mus musculus (Mouse): Ptgr1, Prostaglandin reductase 1 (Q91YR9; physiological direction right-to-left; by similarity)
- Oryctolagus cuniculus (Rabbit): PTGR1, Prostaglandin reductase 1 (Q28719; physiological direction right-to-left; by similarity)
- Rattus norvegicus (Rat): Ptgr1, Prostaglandin reductase 1 (P97584; physiological direction right-to-left; by similarity)
- Sus scrofa (Pig): PTGR1, Prostaglandin reductase 1 (Q29073; physiological direction right-to-left; by similarity)

Literature: PMID:21169366, PMID:25619643
